IFN gamma signaling pathway(JAK1 JAK2 STAT1) ( IFN gamma signaling(JAK1 JAK2 STAT1) )
Source: INOH, through Pathway Commons. Organism: Homo sapiens.
These relations were computed from reaction records, so a cited paper may support only one of the underlying steps. Where INOH names a whole class, such as kinases, every member is listed, tested or not.

Network:
JAK1 changes the state of IFNGR1 [PMID 7514165, 9143700, 12040185, 14525967, 14550502, 15541651 and 1 more]; STAT1 [PMID 1281555, 7510216, 7512451, 7514165, 7521688, 7537214 and 183 more].
JAK2 changes the state of IFNGR1 [PMID 7514165, 9143700, 12040185, 14525967, 14550502, 15541651 and 1 more]; STAT1 [PMID 1281555, 7510216, 7512451, 7514165, 7521688, 7537214 and 187 more].
JAK1 controls phosphorylation of IFNGR1, IFNGR2 [PMID 12040185, 14550502, 15541651]; STAT1 [PMID 1281555, 7510216, 7514165, 7537214, 7544001, 7690989 and 154 more].
JAK2 controls phosphorylation of IFNGR1, IFNGR2 [PMID 12040185, 14550502, 15541651]; STAT1 [PMID 1281555, 7514165, 7537214, 7690989, 8156998, 8164674 and 158 more].
Found in complexes with one another: IFNG, IFNGR1, IFNGR2, JAK1, JAK2 [PMID 10857556, 12039028, 12040185, 12773095, 14564341, 15541651 and 2 more].
Found in complexes with one another: IFNGR1, IFNGR2, JAK1, JAK2, STAT1 [PMID 12039028, 12040185, 14564341, 15561601].

Genes (6): IFNG, IFNGR1, IFNGR2, JAK1, JAK2, STAT1